Pathway figure: IKKA and IKKB Regulation of DNA Damage-Induced Cleavage of Huntingtin
Paper: IKKα and IKKβ Regulation of DNA Damage-Induced Cleavage of Huntingtin. Ali Khoshnan, et al. PLoS One. 2009;4(6):e5768. PMC2685016, Figure 8
Possible Homo sapiens genes, matched automatically to the figure's text: CASP1, CASP6, IKBKG, CHUK, CASP14, CASP12, CASP5, CASP9, CASP2, HTT, CASP3, CASP10, CASP4, CASP7, IKBKB, BCL2L1, CASP8

Caption: (A) DNA damage activates IKKβ, which can phosphorylate Bcl-xL and enhance its degradation (arrow 1). Reduction of Bcl-xL levels triggers the activation of caspases, which cleaves Htt. IKKβ inhibition block degradation of Bcl-xL, caspases activation, and proteolysis of Htt. Similar to the inhibition of IKKβ, elevation of Bcl-xL also prevents caspase activation and Htt proteolysis. On the other hand, etoposide treatment reduces the activity of IKKα (arrow 2). This may enhance IKKβ activation and/or block expression of neuroprotective proteins that are essential for interfering with caspase activation and maintaining Htt levels. Elevated IKKα expressed from a lentivirus overcomes these deficiencies and prevents Htt proteolysis.
